Possible Homo sapiens genes, matched automatically to the figure's text: PGK1, NOTCH2, ADCY4, PBK, DAB2, DEFB103A, DEFB103B, PPM1D, UBLCP1, NEK2, S100A12, USP8, FANCG, CDKN3, PNP, PAIP2, VPS50, USP16, TMEM126A

Caption: Ingenuity Pathway Analysis (IPA) network diagram of differentially expressed genes in patient vs. control buccal biopsies. The gene expression analysis was conducted on 4 APECED patient and 2 control buccal biopsy samples. Differentially regulated genes were analyzed by IPA. Network analysis with the highest score consisted of 23 focus molecules and 12 interconnecting molecules. Network, which had the highest score (score 51), was categorized by IPA function: “antimicrobial response, cellular function and maintenance, inflammatory response.” Two genes were considered to be connected if there was a path in the network between them. The intensity of the gene color indicates the degree of upregulation (red) or downregulation (green) of a given gene. The legend of figure shapes and relationships can be found in .
Paper: IL-22 Paucity in APECED Is Associated With Mucosal and Microbial Alterations in Oral Cavity. Epp Kaleviste, et al. Front Immunol. 2020;11:838. PMC7232598, FIGURE 4
Pathway figure: Ingenuity Pathway Analysis (IPA) network diagram of differentially expressed genes in patient vs
